Tetrameric M2 pyruvate kinase-driven fuel-generating (green panel) and dimeric M2 pyruvate kinase-driven biosynthetic precursor-generating (red panels) glycolysis (yellow panel) in cancer cells
PPARs: Interference with Warburg' Effect and Clinical Anticancer Trials. Joseph Vamecq, et al. PPAR Res. 2012;2012:304760. PMC3357561, Figure 4

Tetrameric M2 pyruvate kinase-driven fuel-generating (green panel) and dimeric M2 pyruvate kinase-driven biosynthetic precursor-generating (red panels) glycolysis (yellow panel) in cancer cells. Tumoral M2 pyruvate kinase exists in a dimeric inactive form that blocks pyruvate and ATP formation from glucose. It induces the accumulation of energy-rich phosphometabolites found upstream in the glycolytic pathway and off which biosynthetic processes may branch. Interconversion to the active tetrameric form of the enzyme may occur when the glucose supply is high, leading to a rise in fructose 1,6 bisphosphate which stimulates this tetrameric conversion. When glucose levels are high, cancer cells may then produce energy at the same time as supplying biosynthetic pathways. In this situation, the rise in glycolytic intermediary rich energy phosphometabolites results not from a block located downstream of their production but from an increased load of glycolysis by glucose. When glucose levels fall again, the subsequent decrease in fructose 1,6 bisphosphate results in recruitment of the dimeric inactive form of M2 pyruvate kinase. In this case, both energy and pyruvate production (and hence formation of lactate) by the tumor may derive from the catabolism of aminoacids such as glutamine and serine. The latter sets of metabolic reactions, by analogy with glycolysis for glucose to lactate production, are referred to as glutaminolysis and serinolysis, respectively. The supply of these aminoacids to the tumor is associated at distance with notably muscle proteolysis, explaining the progression of patients towards a cachectic state when the tumor gains in growth and development. Cachexy may be also favored by energy wasting associated to uncoupling of mitochondria in some cancer cell lines. Except with tumors such as insulinoma and hepatoma, for instance, no hypoglycaemia is, however, induced in patients since a sustained production of lactate is ensured by the tumor from these aminioacids. Lactate may be recycled to glucose by gluconeoformator cells, mainly hepatocytes (Cori's cycle). Biosynthetic pathways branching off glycolysis include sialic acid, nucleic acid, aminoacid, ether glycerolipid, and ester glycerolipid anabolic pathways. The latter pathway is not emphasized here by inclusion in a red panel because in many cancer cell lines glycerol phosphate dehydrogenase is deficient thus reducing the availability of glycerol 3-phosphate and limiting incorporation of neoformed fatty acids into lipids. Fatty acid synthase is often overexpressed, and, along with the removal of fatty acids (known for immunosuppressive properties) outside the cell, it allows tumoral cells to cope with the massive rise in glycolysis-driven NADH and proton (H+) formation (glyceraldehyde 3-phosphate dehydrogenase step), avoiding excess acidification and consequent cell death. The threshold for reversible interconversion of tetrameric to dimeric M2 pyruvate kinase may be lowered by oncogenes in favor of the dimeric form. As mentioned in the text, the tetrameric active form is part of the glycolytic complex (a complex which groups most glycolytic enzymes for optimal metabolic function and energy production) whereas the dimeric form separates from this glycolytic complex.

Candidate Homo sapiens genes, from OCR of the figure and alias matching: WDTC1
